Automatic matches of the figure's words to Homo sapiens gene names (unchecked): CPM, HLA-DRB1, PC, TBX1, ISL1, HGF, MYF5, PAX7, MYOG

Caption: (A) Masticatory (purple) and facial (blue) muscles originating from anterior pharyngeal arches (PA1-2) are indicated. Neck muscles (green) derived from posterior PAs including trapezius, pharyngeal and laryngeal muscles, develop in a Met-independent context, while esophagus striated muscles are under the control of MET/HGF signaling. (B) A Tbx1/Islet1/Met genetic hierarchy acts in uncommitted ESM progenitors. Then, Met expression decreases in myoblasts during myogenic commitment. (C) Absence of ESM formation in the Met and Hgf mutants. CPM, cardiopharyngeal mesoderm; bc, buccinator; e, esophagus; esm, esophagus striated muscles; lgm, laryngeal muscles; ms, masseter; oo, orbicularis oculi; PA1-6, pharyngeal arches 1–6; pc, pharyngeal constrictor; pl, platysma; st, stomach; te, temporal; tpm, trapezius muscles.
Paper: A distinct cardiopharyngeal mesoderm genetic hierarchy establishes antero-posterior patterning of esophagus striated muscle. Glenda Comai, et al. eLife. 2019;8:e47460. PMC6752947, F6
Pathway figure: Tbx1-Isl1-Met genetic pathway regulates only a subset of CPM-derived muscles
